Regulated entity: MECOM
Type: protein
Organism: Homo sapiens
Identifier: Q03112
Protein name: Histone-lysine N-methyltransferase MECOM

Curated causal relations that act on it:
- MLL Fusion (fusion protein) increases the expression of MECOM by methylation.
  Evidence (PMID 22553314; Mus musculus, leukemia cell): We hypothesize, based on our ChIP data, that MLL-AF9 up-regulates EVI1 transcription via H3K79 methylation, which is known to be a major gene regulatory mechanism used by some MLL-fusion proteins in leukemia.
- MLL-AF9 (fusion protein) increases the expression of MECOM by methylation.
  Evidence (PMID 22553314; Mus musculus, leukemia cell): We hypothesize, based on our ChIP data, that MLL-AF9 up-regulates EVI1 transcription via H3K79 methylation, which is known to be a major gene regulatory mechanism used by some MLL-fusion proteins in leukemia.
- ATM (Serine-protein kinase ATM) up-regulates the activity of MECOM by phosphorylation at Ser1039 (NSNHGSQsPRNVEER), Ser1037 (IGNSNHGsQSPRNVE).
  Evidence (PMID 29939287; phosphorylation site remapping based on Fig 1): To investigate to what extent EVI1 function might be regulated by post-translational modifications we carried out mass spectrometry- and antibody-based analyses and uncovered an ATM-mediated double phosphorylation of EVI1 at the carboxy-terminal S858/S860 SQS motif.
- CDK2 (Cyclin-dependent kinase 2) up-regulates the activity of MECOM by phosphorylation at Ser624 (KMFKDKVsPLQNLAS).
  Evidence (PMID 33082307): The motif harbouring S436 is a target of CDK2 and CDK3 kinases, which interacted with EVI1-WT. The methyltransferase DNMT3A bound preferentially to EVI1-WT compared with EVI1-S436A, and a hypomethylated cell population associated by EVI1-WT expression in murine haematopoietic progenitors is not maintained with EVI1-S436A.
- CDK3 (Cyclin-dependent kinase 3) up-regulates the activity of MECOM by phosphorylation at Ser624 (KMFKDKVsPLQNLAS).
  Evidence (PMID 33082307): The motif harbouring S436 is a target of CDK2 and CDK3 kinases, which interacted with EVI1-WT. The methyltransferase DNMT3A bound preferentially to EVI1-WT compared with EVI1-S436A, and a hypomethylated cell population associated by EVI1-WT expression in murine haematopoietic progenitors is not maintained with EVI1-S436A.
- CSNK2A1 (Casein kinase II subunit alpha) up-regulates the activity of MECOM by phosphorylation at Ser1037 (IGNSNHGsQSPRNVE), Ser726 (PLKMEPQsPGEVKKL).
  Evidence (PMID 23858473; phosphorylation site remapping based on Fig 5): We also identified EVI1 phosphorylation sites by MS analysis and showed that Ser538 and Ser858 can be phosphorylated and dephosphorylated by two EVI1 interactome proteins, casein kinase II and protein phosphatase-1α. Finally, mutations that impair EVI1 phosphorylation at these sites reduced EVI1 DNA binding through its C-terminal zinc finger domain and induced cancer cell proliferation.
- RUNX1 (Runt-related transcription factor 1) increases the expression of MECOM by transcriptional regulation (indirect).
  Evidence (PMID 22689058; Homo sapiens): Our results suggest that RUNX1 and EVI1 could be regulating each other. RUNX1 would activate EVI1 transcription, and when highly expressed, EVI1 could bind to RUNX1 at protein level, inhibiting its activity as a transcription factor, acting in a negative feedback.
- Ub:E2 (complex: E2 conjugating enzyme, Ubiquitin) up-regulates the activity of MECOM by ubiquitination.
  Evidence (PMID 34199813; Homo sapiens): The ubiquitination process is mediated sequentially by three classes of enzymes consisting of a Ub-activating enzyme E1, a Ub-conjugating enzyme E2, and a Ub ligase E3. Ub is first activated by E1 in an adenosine 5′-triphosphate (ATP)-dependent manner t
- PPP1CA (Serine/threonine-protein phosphatase PP1-alpha catalytic subunit) down-regulates the activity of MECOM by dephosphorylation at Ser1037 (IGNSNHGsQSPRNVE), Ser726 (PLKMEPQsPGEVKKL).
  Evidence (PMID 23858473; phosphorylation site remapping based on Fig 5): We also identified EVI1 phosphorylation sites by MS analysis and showed that Ser538 and Ser858 can be phosphorylated and dephosphorylated by two EVI1 interactome proteins, casein kinase II and protein phosphatase-1α. Finally, mutations that impair EVI1 phosphorylation at these sites reduced EVI1 DNA binding through its C-terminal zinc finger domain and induced cancer cell proliferation.